Phosphopentomutase (gene DEOB, UniProt Q1JHB7, HMDBP12266); also called Phosphodeoxyribomutase

Organism: Streptococcus pyogenes MGAS10270
EC: 5.4.2.7
Specific function: Phosphotransfer between the C1 and C5 carbon atoms of pentose.
Domains: Metalloenzyme (PF01676)

Pathways:
5-phospho-alpha-D-ribose 1-diphosphate biosynthesis; pentose phosphate pathway; Purine metabolism (map00230)

Associated metabolites:
2-Deoxy-D-ribose

Gene Ontology:
Biological process: deoxyribonucleotide catabolic process; 5-phosphoribose 1-diphosphate biosynthetic process; cellular metabolic compound salvage
Cellular component: cytoplasm
Molecular function: magnesium ion binding; manganese ion binding; phosphopentomutase activity

References:
PMID 16636287